PCDHA5 (protocadherin alpha 5)
Signalling relations curated in SPIKE. Organism: Homo sapiens.

- Interacts with: CRK [PMID 17474147]; AHSA1 [PMID 17474147]